A Review of Melatonin, Its Receptors and Drugs.
A Review of Melatonin, Its Receptors and Drugs. Mucahit Emet, et al. Eurasian J Med. 2016 Jun;48(2):135-141. PMC4970552, F2

The neurologic pathway from the eyes through the pineal gland.After adrenergic stimuli, intracellular synthesis of melatonin in the pinealocyte and its effects are summarized.SCN: suprachiasmatic nucleus; PVN: paraventricular nucleus of the hypothalamus; SCG: superior cervical ganglion; RZR/RORα: Retinoid-related Orphan nuclear hormone receptor.

Possible Homo sapiens genes, matched automatically to the figure's text: TUBB4B, TUBB3, TUBB, TUBA3E, TUBA1B, TUBB4A, TUBA3D, AANAT, TUBA8, TUBE1, TUBG1, TUBB6, RORA, TUBA4A, TUBA3C, TUBB2A, TUBA1C, TUBD1, TUBB1, TUBG2, TUBB2B, TUBAL3, TUBA1A
